# CTSK
Organism: Homo sapiens

Complexes listed under this subunit:
CTSK x2 [PDB; PDB:3kwb, PDB:4dmy, PDB:7qbm, PDB:7qbo, PDB:1nlj, PDB:9g6a, PDB:6qlw, PDB:1nl6]